# NRAS
Organism: Homo sapiens
Identifier: P01111
Protein name: GTPase NRas

Regulation collected from pathway and interaction resources:
1. RAF1 (RAF proto-oncogene serine/threonine-protein kinase) acts on NRAS [BioGRID, DIP, HINT, HPRD, HuRI, IntAct, PhosphoPoint; PMID 7766599, 18641128, 20080631, 21478863, 8876196, 15705808, 34591642, 9488663, 32296183]
2. SHOC2 (Leucine-rich repeat protein SHOC-2) acts on NRAS [ACSN, CancerCellMap, Cui2007, HINT, HPRD, Wang; PMID 11023813, 11226259, 17496910, 19289794, 19541618, 19565474, 10783161, 9674433]
3. RASGRF1 (Ras-specific guanine nucleotide-releasing factor 1) activates NRAS [CA1, Cui2007, KEGG, Wang; PMID 11560935, 1379346, 7828890, 9032266, 9379834, 9430727]
4. SOS1 (Son of sevenless homolog 1) activates NRAS [CA1, Cui2007, KEGG, KEGG-MEDICUS, SIGNOR, SignaLink3, Wang; PMID 7923364, 8493579, 9690470, 11560935, 21779497, 23331499]
5. RIN1 (Ras and Rab interactor 1) inhibits NRAS [CA1, Cui2007, HINT, HuRI, IntAct, Wang; PMID 11784866, 12574403, 33961781, 34591642, 32296183]
6. MAPK14 (Mitogen-activated protein kinase 14) acts on NRAS [ACSN; PMID 11274345, 12738796, 15187187, 18039929]
7. BCL2 (Apoptosis regulator Bcl-2) acts on NRAS [ACSN, HPRD; PMID 12040186, 8929532, 10490827]
8. RASA4 (Ras GTPase-activating protein 4) inhibits NRAS [ACSN, CA1, Cui2007, KEGG-MEDICUS, Wang; PMID 16488589, 11448776, 12845332]
9. RASGRP3 (Ras guanyl-releasing protein 3) activates (majority of sources) or inhibits NRAS [CA1, Cui2007, KEGG, Wang; PMID 10934204, 2833817, 9582122]
10. WHR1 (Winged helix repair factor 1) activates NRAS [PhosphoSite, SIGNOR, Sparser, iPTMnet; PMID 30712867, 32156748, 32936431]
11. NF1 (Neurofibromin) inhibits NRAS [CA1, Cui2007, KEGG, Wang; PMID 2116237, 2121370]
12. ZDHHC9 (Palmitoyltransferase ZDHHC9) activates NRAS [SIGNOR, SPIKE; PMID 16000296, 21779492]
13. ACVR1 (Activin receptor type-1) acts on NRAS [HPRD, PhosphoPoint; PMID 15761153]
14. CALM1 (Calmodulin-1) inhibits NRAS [CA1, Cui2007, Wang; PMID 11585916]
15. CALM2 (Calmodulin-2) inhibits NRAS [CA1, Cui2007, Wang; PMID 11585916]
16. CALM3 (Calmodulin-3) inhibits NRAS [CA1, Cui2007, Wang; PMID 11585916]
17. DAB2IP (Disabled homolog 2-interacting protein) inhibits NRAS [SIGNOR; PMID 27858941]
18. GOLGA7 (Golgin subfamily A member 7) activates NRAS [SIGNOR; PMID 16000296]
19. IQGAP1 (Ras GTPase-activating-like protein IQGAP1) inhibits NRAS [CA1, Cui2007, Wang; PMID 8670801]
20. PTPN11 (Tyrosine-protein phosphatase non-receptor type 11) activates NRAS [SIGNOR, Wang; PMID 26617336]
21. RAP2A (Ras-related protein Rap-2a) activates NRAS [CA1, Cui2007, Wang; PMID 10085114]
22. RAPGEF1 (Rap guanine nucleotide exchange factor 1) activates NRAS [CA1, Cui2007, Wang; PMID 7959692]
23. RAPGEF5 (Rap guanine nucleotide exchange factor 5) activates NRAS [SIGNOR; PMID 19201597]
24. RAPGEF6 (Rap guanine nucleotide exchange factor 6) activates NRAS [SIGNOR; PMID 19201597]
25. RASGEF1A (Ras-GEF domain-containing family member 1A) activates NRAS [SIGNOR; PMID 19201597]
26. RASGEF1B (Ras-GEF domain-containing family member 1B) activates NRAS [SIGNOR; PMID 19201597]
27. RASGEF1C (Ras-GEF domain-containing family member 1C) activates NRAS [SIGNOR; PMID 19201597]
28. RASGRP2 (RAS guanyl-releasing protein 2) activates NRAS [HPRD, KEGG, Wang; PMID 10918068]
29. SYNGAP1 (Ras/Rap GTPase-activating protein SynGAP) inhibits NRAS [CA1, Cui2007, Wang; PMID 9581761]
30. Signalling regulators without a cited paper, each activates NRAS: ACVRL1, ALK, ARHGAP35, CALML6, CMC1, CSF2RB, FLG, GATA1, GNAQ, HGF, IFNGR1, MOK, NCOA1, PRKACA [KEGG]; AGER [KEGG, KEGG-MEDICUS]; EGF, ERBB2, ERBB3, FRS2, FRS3, GNAI2, GNAI3, GRB2, IL2, IL2RA, IL2RB, IL2RG, JAK1, JAK2, JAK3, LCK, MET, NTF3, NTRK3, PDGFRA, PDGFRB, PRKCB, PRKCG, RAPGEF2, RASGRF2, RASGRP4, SH2B1, SH2B2, SOCS3 [Wang]; EGFR, FGFR1, GNAI1, IGF1R, KIT, PRKCA [KEGG, Wang]; RASGRP1 [Cui2007, KEGG, Wang]; SOS2 [KEGG-MEDICUS, Wang]; SRC [KEGG, KEGG-MEDICUS, PhosphoSite, Wang, iPTMnet]
31. Signalling regulators without a cited paper, each inhibits NRAS: CUL3+LZTR1, NF1+SPRED1, NF1+SPRED2, RASA3, RASAL1 [KEGG-MEDICUS]; DOK2, EFNB1, EFNB2, EFNB3, GAB1, GAB2, LGALS3, MYB, PDGFB [Wang]; EPHB2 [KEGG, Wang]; MAPK1, RPS6KA6 [KEGG]; RASA1 [Cui2007, KEGG, KEGG-MEDICUS, Wang]; RASA2 [KEGG, KEGG-MEDICUS, Wang]
32. AR (Androgen receptor) represses transcription of NRAS [SIGNOR, TRRUST, DoRothEA confidence D; PMID 16281084]
33. ESR1 (Estrogen receptor) regulates transcription of NRAS [HTRIdb; PMID 18414489]
34. MYC (Myc proto-oncogene protein) induces transcription of NRAS [DoRothEA-A, ENCODE-proximal, HTRI, HTRIdb, RegNetwork, TRED, DoRothEA confidence A; PMID 12695333]
35. hsa-miR-145 targets the mRNA of NRAS [miRTarBase; PMID 22592534, 23201159, 28332309]
36. hsa-let-7a targets the mRNA of NRAS [miRTarBase, miRecords; PMID 15766527, 19110058]
37. hsa-miR-148b targets the mRNA of NRAS [miRTarBase; PMID 23233531, 23238785]
38. hsa-let-7b-5p targets the mRNA of NRAS [miRTarBase; PMID 17699775]
39. hsa-let-7c-5p targets the mRNA of NRAS [miRTarBase; PMID 15766527]
40. hsa-miR-1184 targets the mRNA of NRAS [miRTarBase; PMID 34234808]
41. hsa-miR-143 targets the mRNA of NRAS [ncRDeathDB; PMID 24980823]
42. hsa-miR-143* targets the mRNA of NRAS [ncRDeathDB; PMID 24980823]
43. hsa-miR-214 targets the mRNA of NRAS [miRTarBase; PMID 24811402]
44. hsa-miR-26a-5p targets the mRNA of NRAS [miRTarBase; PMID 26458859]
45. hsa-miR-4500 targets the mRNA of NRAS [ncRDeathDB; PMID 25277326]
46. hsa-miR-98 targets the mRNA of NRAS [miRTarBase; PMID 26244871]
47. Small molecules without a cited paper, each acts on NRAS: 10113978, 10288191, 11167602, 11707110, 135565082, 16222096, 216239, 23725625, 25102847, 25161177, 3385, 42611257, 44462760, 44631912, 46220502, 49803313, 49846579, 50922675, 51039094, 5284616, 53235510, 5330286, 56649450, 57379345, 60750, 60838, 6253, 6442177, 71496458, 71621331, 71731823, 9444, 9823820, 9911830, 9931954 [CancerDrugsDB]
48. Dephosphorylation at Tyr32 by PTPN11 [SIGNOR; PMID 26617336]
49. Phosphorylation at Tyr32 by PTPN11 [SIGNOR; PMID 26617336]; SRC [PhosphoSite]
50. Phosphorylation at Ser89 by WHR1 [PhosphoSite, SIGNOR, Sparser; PMID 30712867, 32936431]
51. Binding partners, no direction known: GTF2F1 [Cui2007, Wang]; RAP1GDS1 [HINT, HPRD, HuRI; PMID 11948427]; UBE2I [Cui2007, Wang]; UBE3A [Cui2007, Wang]

Intercellular roles and location: intracellular, plasma membrane, receptor
SIGNOR pathways: Acute Myeloid Leukemia; IL6 Signaling; Inhibition of Apoptosis; Malignant Melanoma; Noonan syndrome
NetPath pathways: Fibroblast growth factor-1 (FGF1); T Cell Receptor (TCR)
SignaLink pathways: B-cell receptor; Innate immune pathways; Receptor tyrosine kinase; TNF pathway